A KEGG ortholog group

[Functional classification]
* KEGG Orthology (KO) > Brite Hierarchies > Viral protein families > Viral proteins
* Viral proteins > dsDNA viruses > Epstein-Barr virus (Human herpesvirus 4)

The ortholog described above: Lymphocryptovirus shutoff alkaline exonuclease
KEGG ortholog K26508
Symbol: BGLF5
EC: 3.1.-.-

[References]
* Feederle R et al. The Epstein-Barr virus alkaline exonuclease BGLF5 serves pleiotropic functions in virus replication. J Virol 83:4952-62 (2009) doi:10.1128/JVI.00170-09
